CTP biosynthesis via de novo pathway in Bacillus cytotoxicus (strain DSM 22905 / CIP 110041 / 391-98 / NVH 391-98)

Class: Pyrimidine metabolism

Sub-pathway: CTP from UDP
Step 2 of 2: CTP synthase, gene pyrG (Bcer98_3859), UniProt A7GV88, EC 6.3.4.2
  UTP + L-glutamine + ATP + H2O = CTP + L-glutamate + ADP + phosphate + 2 H(+) [RHEA:26426]
  L-glutamine + H2O = L-glutamate + NH4(+) [RHEA:15889]
  UTP + NH4(+) + ATP = CTP + ADP + phosphate + 2 H(+) [RHEA:16597]
  Regulation: Allosterically activated by GTP, when glutamine is the substrate; GTP has no effect on the reaction when ammonia is the substrate. The allosteric effector GTP functions by stabilizing the protein conformation that binds the tetrahedral intermediate(s) formed during glutamine hydrolysis. Inhibited by the product CTP, via allosteric rather than competitive inhibition.
  Function: Catalyzes the ATP-dependent amination of UTP to CTP with either L-glutamine or ammonia as the source of nitrogen. Regulates intracellular CTP levels through interactions with the four ribonucleotide triphosphates.
  Evidence for the pathway: by sequence model
